Aristolochene biosynthesis in Penicillium roqueforti (strain FM164)

Class: Sesquiterpene biosynthesis

Sub-pathway: aristolochene from farnesyl diphosphate
Step 1 of 1: Aristolochene synthase, gene prx2, UniProt W6Q4Q9, EC 4.2.3.9
  (2E,6E)-farnesyl diphosphate = (+)-aristolochene + diphosphate [RHEA:19825] PMID:15186158, PMID:8440737
  Cofactors: Mg(2+)
  Evidence for the pathway: experimental (PMID:15186158, PMID:8440737)
